Tetrahydrofolate interconversion in Bacillus cereus (strain 03BB102)

Class: One-carbon metabolism

Member: Formate--tetrahydrofolate ligase, gene fhs (BCA_2195), UniProt C1ES77, EC 6.3.4.3
  (6S)-5,6,7,8-tetrahydrofolate + formate + ATP = (6R)-10-formyltetrahydrofolate + ADP + phosphate [RHEA:20221]
  Evidence for the pathway: by sequence model
Member: Bifunctional protein FolD, gene folD (BCA_4290), UniProt C1ERQ4, EC 1.5.1.5, 3.5.4.9
  (6R)-5,10-methylene-5,6,7,8-tetrahydrofolate + NADP(+) = (6R)-5,10-methenyltetrahydrofolate + NADPH [RHEA:22812]
  (6R)-5,10-methenyltetrahydrofolate + H2O = (6R)-10-formyltetrahydrofolate + H(+) [RHEA:23700]
  Evidence for the pathway: by sequence model
Member: Serine hydroxymethyltransferase, gene glyA (BCA_5461), UniProt C1F0N9, EC 2.1.2.1
  (6R)-5,10-methylene-5,6,7,8-tetrahydrofolate + glycine + H2O = (6S)-5,6,7,8-tetrahydrofolate + L-serine [RHEA:15481]
  Cofactors: pyridoxal 5'-phosphate
  Location: Cytoplasm
  Evidence for the pathway: by sequence model
